Organism: Homo sapiens
EC: 1.1.1.49
Copies in the complex: 4

## Function
Produces pentose sugars for nucleic acid synthesis and main producer of NADPH reducing power.

## Reactions catalysed
β-D-Glucose 6-phosphate + NADP => Gluconolactone + NADPH
β-D-Glucose 6-phosphate + NADP <=> 6-Phosphonoglucono-D-lactone + NADPH + Hydrogen Ion

Enzyme or complex: Glucose-6-phosphate 1-dehydrogenase (G6PD, UniProt P11413)